Regulon: CscR regulon
Organism: Klebsiella pneumoniae subsp. pneumoniae MGH 78578
Source: RegPrecise 3
Regulator type: Transcription factor
Regulation mode: repressor
Size: 3 genes in 2 operons
Method: comparative genomics reconstruction; positions are relative to the first gene's start codon
Biological process: Sucrose utilization
Effector: Sucrose
Regulator family: LacI
Regulator locus tag: KPN_03263
Regulog: CscR - Enterobacteriales

Regulated operons:
- cscR. Sites: TTATGGTAACGTTAACAAAA at -200 (score 5.4); AAAAGTTAACGTTAACATAA at -136 (score 6.4). Genes: cscR (KPN_03263): Sucrose utilization transcriptional regulator, LacI family.
- cscB-cscA. Sites: TTATGTTAACGTTAACTTTT at -110 (score 6.4); TTTTGTTAACGTTACCATAA at -46 (score 5.4). Genes: cscB (KPN_03262): Sucrose permease, major facilitator superfamily; cscA (KPN_03261): Sucrose-6-phosphate hydrolase (EC 3.2.1.26).
